filorexant
Type: synthetic organic

Targets:
- OX1 receptor [Hcrtr1] (antagonist; pKB 9.2; rat; PMID 24376396)
- OX1 receptor [HCRTR1] (antagonist; pKB 8.7; human; PMID 24376396)
- OX1 receptor [Hcrtr1] (antagonist; pKB 7.6; mouse; PMID 24376396)
- OX1 receptor [HCRTR1] (antagonist; pKi 8.4-9.2; human; PMID 20565075, 22019562, 24376396, 31860301)
- OX2 receptor [HCRTR2] (antagonist; pKi 9.7; human; PMID 31860301)
- OX2 receptor [Hcrtr2] (antagonist; pKB 8.2; mouse; PMID 24376396)
- OX2 receptor [Hcrtr2] (antagonist; pKB 9.6; rat; PMID 24376396)
- OX2 receptor [HCRTR2] (antagonist; pKB 9.7; human; PMID 24376396)
- OX2 receptor [HCRTR2] (antagonist; pKi 8.9-9.1; human; PMID 20565075, 22019562, 24376396)